Transcription factor: COPS5 (COP9 signalosome subunit 5)
Species: Homo sapiens
Database: TRRUST v2
Content: regulatory links found by sentence-based text mining and checked by hand

Activated targets (1):
- VEGFA (vascular endothelial growth factor A): PMID 12542982

Repressed targets (1):
- CDKN1B (cyclin dependent kinase inhibitor 1B): PMID 16951171
